Ortholog: nuclear fragile X mental retardation-interacting protein 1
KEGG ortholog K23308
Symbol: NUFIP1

[Functional classification]
* KEGG Orthology (KO) > Brite Hierarchies > Protein families: genetic information processing > Ribosome biogenesis
* Ribosome biogenesis > Eukaryotic type > Pre-60S particles > Other pre-60S particles

[Genes in model organisms]
* Homo sapiens (human): NUFIP1
* Mus musculus (house mouse): Nufip1
* Drosophila melanogaster (fruit fly): Nufip
* Rattus norvegicus (rat): Nufip1
* Danio rerio (zebrafish): nufip1

[References]
* Bardoni B et al. A novel RNA-binding nuclear protein that interacts with the fragile X mental retardation (FMR1) protein. Hum Mol Genet 8:2557-66 (1999) PMID:10556305
